Reaction: thymine (MNXM1369302) + H(+) (MNXM1) + NADPH (MNXM738702) = 5,6-dihydrothymine (MNXM1372219) + NADP(+) (MNXM5)
Mass and charge balanced.
Compounds:
- thymine (MNXM1369302; chebi:17821), C5H6N2O2, charge 0, SMILES CC1=CNC(=O)NC1=O
- H(+) (MNXM1; mnx:PROTON), H, charge 1, SMILES [H+]
- NADPH (MNXM738702; chebi:57783), C21H26N7O17P3, charge -4, SMILES NC(=O)C1=CN([C@@H]2O[C@H](COP(=O)([O-])OP(=O)([O-])OC[C@H]3O[C@@H](N4C=NC5=C4N=CN=C5N)[C@H](OP(=O)([O-])[O-])[C@@H]3O)[C@@H](O)[C@H]2O)C=CC1
- 5,6-dihydrothymine (MNXM1372219; chebi:27468), C5H8N2O2, charge 0, SMILES CC1CNC(=O)NC1=O
- NADP(+) (MNXM5; chebi:58349), C21H25N7O17P3, charge -3, SMILES NC(=O)C1=CC=C[N+]([C@@H]2O[C@H](COP(=O)([O-])OP(=O)([O-])OC[C@H]3O[C@@H](N4C=NC5=C4N=CN=C5N)[C@H](OP(=O)([O-])[O-])[C@@H]3O)[C@@H](O)[C@H]2O)=C1

The same reaction in each source database:
- BiGG: H+ + Nicotinamide adenine dinucleotide phosphate - reduced + Thymine C5H6N2O2 = Nicotinamide adenine dinucleotide phosphate + 5,6-Dihydrothymine
- MetaCyc: 5,6-dihydrothymine + NADP+ <=> thymine + NADPH + H+
- Rhea: 5,6-dihydrothymine + NADP(+) = thymine + NADPH + H(+)
- SABIO-RK: NADP+ + 5,6-Dihydrothymine = H+ + Thymine + NADPH

Names: Dihydrothymin dehydrogenase (NADP); dihydropyrimidine dehydrogenase (NADP(+))
EC numbers: 1.3.1.2 (dihydropyrimidine dehydrogenase (NADP(+)))
Source identifiers: BiGG DURAD2, MetaCyc RXN-11209, Rhea 58284, SABIO-RK 476
MetaNetX MNXR198958
